Organism: Homo sapiens

Complexes listed under this subunit:
[this subunit] x2 [PDB; PDB:4rib, PDB:4rid, PDB:4reb, PDB:4rea, PDB:4ria, PDB:4ric, PDB:4ri8, PDB:4ri9]

Subunit: FAN1